MNXR187518: reaction in the MetaNetX namespace

Reaction: H(+) + Diatoxanthin + O2 + NADPH = Diadinoxanthin + NADP(+) + H2O
Mass and charge balanced.
Compounds:
- H(+) (MNXM1; mnx:PROTON), H, charge 1, SMILES [H+]
- Diatoxanthin (MNXM50387; chebi:181837), C40H54O2, charge 0, SMILES CC1=C(C#C/C(C)=C/C=C/C(C)=C/C=C/C=C(C)/C=C/C=C(C)/C=C/C2=C(C)C[C@@H](O)CC2(C)C)C(C)(C)C[C@H](O)C1
- O2 (MNXM735438; chebi:15379), O2, charge 0, SMILES O=O
- NADPH (MNXM738702; chebi:57783), C21H26N7O17P3, charge -4, SMILES NC(=O)C1=CN([C@@H]2O[C@H](COP(=O)([O-])OP(=O)([O-])OC[C@H]3O[C@@H](N4C=NC5=C4N=CN=C5N)[C@H](OP(=O)([O-])[O-])[C@@H]3O)[C@@H](O)[C@H]2O)C=CC1
- Diadinoxanthin (MNXM50314; chebi:177613), C40H54O3, charge 0, SMILES CC1=C(C#C/C(C)=C/C=C/C(C)=C/C=C/C=C(C)/C=C/C=C(C)/C=C/[C@@]23O[C@]2(C)C[C@@H](O)CC3(C)C)C(C)(C)C[C@H](O)C1
- NADP(+) (MNXM5; chebi:58349), C21H25N7O17P3, charge -3, SMILES NC(=O)C1=CC=C[N+]([C@@H]2O[C@H](COP(=O)([O-])OP(=O)([O-])OC[C@H]3O[C@@H](N4C=NC5=C4N=CN=C5N)[C@H](OP(=O)([O-])[O-])[C@@H]3O)[C@@H](O)[C@H]2O)=C1
- H2O (WATER; mnx:WATER), H2O, charge 0, SMILES [H]O[H]
EC numbers: 1.14.13

The same reaction in each source database:
- MetaCyc RXN-19202: diatoxanthin + dioxygen + NADPH + H+ => diadinoxanthin + NADP+ + H2O
- ModelSEED rxn47567: NADPH + O2 + H+ + Diatoxanthin = H2O + NADP + Diadinoxanthin
